Organism: Homo sapiens
Source: CORUM
Cell line: Sf9 cells
Purification: coimmunoprecipitation
Reference: PMID 25733868

Subunits (3):
- GNG13 (G protein subunit gamma 13): Guanine nucleotide-binding protein G(I)/G(S)/G(O) subunit gamma-13
- GNAS (GNAS complex locus): Guanine nucleotide-binding protein G(s) subunit alpha isoforms short
- GNB2 (G protein subunit beta 2): Guanine nucleotide-binding protein G(I)/G(S)/G(T) subunit beta-2

Complex: Heterotrimeric G protein complex (GNAS-L, GNB2, GNG13)
GNAS is alternatively spliced, the variant in this complex is GNAS-L.
Synonyms: GNAS-L-GNB2-GNG13 complex; G protein alpha-beta-gamma trimer; G-protein alpha(s)-L-beta2-gamma13 complex
Functions: heterotrimeric G-protein complex; signal transduction; regulation of G protein-coupled receptor signaling pathway
